# Anticoagulant heparin (USP)
KEGG drug D02956

## Efficacy
- Anticoagulant, Antithrombin III activator

## Targets
- SERPINC1 (AT3)

## Pathways of the targets
- Complement and coagulation cascades (hsa04610)

## Classification
- Target-based classification of drugs > Peptidases and inhibitors > Peptidase inhibitors > Serpin family > SERPINC1 (AT3)

## Comment
- A sterile solution of Heparin sodium in Sodium chloride injection
- for storage of whole blood

## Cross-references
- PubChem: 17397113
